N-(9Z-octadecenoyl)-sphinganine (cpd40380) in ModelSEED biochemistry

formula C36H71NO3, charge 0; SMILES CCCCCCCC/C=C\CCCCCCCC(=O)N[C@@H](CO)[C@H](O)CCCCCCCCCCCCCCC; InChIKey MJQIARGPQMNBGT-WWUCIAQXSA-N

Synonyms: (9Z)-N-[(2S,3R)-1,3-dihydroxyoctadecan-2-yl]octadec-9-enamide; C18:1DH Cer; Cer(d18:0/18:1(9Z)); N-(9Z-octadecenoyl)dihydroceramide; N-(oleoyl)dihydroceramide; N-C18:1 sphinganine; N-[(9Z)-octadecenoyl]dihydrosphingosine; N-oleoyldihydrosphingosine

ChEBI 74100

Formed in:
- Oleoyl-CoA + Sphinganine <=> CoA + H+ + N-(9Z-octadecenoyl)-sphinganine (rxn50523)
Consumed in:
- H2O + N-(9Z-octadecenoyl)-sphinganine <=> Oleate + Sphinganine (rxn52069)